ADARB1 (Homo sapiens): relations recorded in Comparative Toxicogenomics Database
Gene-to-gene relations here were derived automatically, often by joining two papers through a shared chemical. They need not mean that one gene acts on the other.

ADARB1 is affected by (-)-epigallocatechin 3-gallate [PMID 22079256]; 2-methylcholine [PMID 21179406]; Aflatoxin B2 alpha [PMID 30157460]; CGP 52608 [PMID 28238834]; Copper [PMID 24690739]; FR900359 [PMID 37730182]; N(alpha)-methyl-L-tryptophan [PMID 31054353]; Vitamin E [PMID 19244175]; aflatoxin B1 [PMID 22100608, 30157460]; all-trans-retinoic acid [PMID 21934132]; arachidonic acid [PMID 16704987]; aristolochic acid A [PMID 33212167]; arsenite(3-) [PMID 23974009]; benzo[a]pyrene [PMID 20064835, 27901495, 30157460]; benzo[a]pyrene diol epoxide I [PMID 19150397]; benzo[e]pyrene [PMID 30157460]; bisphenol A [PMID 22576693, 25181051, 29275510, 33670352, 36232920]; chromium(6+) [PMID 30690063]; cobalt dichloride [PMID 19320972]; copper(II) sulfate [PMID 19549813]; disulfiram [PMID 24690739]; genistein [PMID 22228119]; methapyrilene [PMID 30157460]; paracetamol [PMID 22230336, 29067470, 33387578]; potassium chromate [PMID 22079256, 22714537].
ADARB1 is affected by ribonucleotide; sodium arsenite [PMID 22714537]; sunitinib [PMID 31533062]; triacsin C [PMID 16704987]; trichostatin A [PMID 27188386, 28542535]; troglitazone [PMID 19140230]; valproic acid [PMID 24935251, 25979313, 28001369, 29154799].
ADARB1 is in a complex with RORA.